ALDH4A1 (Homo sapiens): relations recorded in Recon X
These relations were computed from reaction records, so a cited paper may support only one of the underlying steps.

ALDH4A1 catalyses a step that follows the step catalysed by ABAT [PMID 454616, 2088925, 7721088, 10407778, 15304357, 15663181]; ACO1 [PMID 454616, 2088925, 8087205, 15663181]; ACO2 [PMID 454616, 2088925, 8087205, 15663181]; ACSS1 [PMID 454616, 1286669, 2088925, 2211729, 15663181]; ACSS2 [PMID 454616, 1286669, 2088925, 2211729, 15663181]; ADHFE1 [PMID 10336614, 11306106]; AGXT2 [PMID 454616, 2088925, 9038835, 9783918, 15240345, 15663181]; BCAT2 [PMID 454616, 2088925, 6933702, 9165094, 15663181]; CTPS1 [PMID 454616, 1296212, 2088925, 3003500, 4762917, 4797019 and 4 more]; CTPS2 [PMID 454616, 1296212, 2088925, 3003500, 4762917, 4797019 and 4 more]; ETNPPL [PMID 454616, 2088925, 9038835, 9783918, 15240345, 15663181]; FASN [PMID 454616, 2088925, 4424886, 4441366, 5099217, 8329439 and 5 more]; GGT1 [PMID 1286669, 2211729, 15849464]; GGT5 [PMID 1286669, 2211729, 15849464]; GLUD2 [PMID 454616, 2088925, 3368458, 12324473, 15663181]; GOT2 [PMID 454616, 754189, 1973834, 2088925, 3346220, 6930651 and 3 more]; IDH1 [PMID 454616, 2088925, 9866202, 15663181, 16489927]; IDH2 [PMID 454616, 2088925, 8187868, 9866202, 12234803, 15663181 and 1 more]; IDH3A [PMID 454616, 2088925, 10601238, 14555658, 15663181]; IDH3B [PMID 454616, 2088925, 10601238, 14555658, 15663181]; IDH3G [PMID 454616, 2088925, 10601238, 14555658, 15663181]; LDHA [PMID 454616, 2088925, 9927705, 15663181, 15987839]; MAN1C1 [PMID 319948, 454616, 894284, 2088925, 3003502, 4436326 and 2 more]; ME1 [PMID 454616, 1993674, 2088925, 15663181]; ME2 [PMID 454616, 1993674, 2088925, 15663181].
ALDH4A1 catalyses a step that follows the step catalysed by ME3 [PMID 454616, 1993674, 2088925, 15663181]; NAGS [PMID 454616, 2088925, 12459178, 12594532, 15663181]; OAT [PMID 454616, 2088925, 3944130, 6819292, 8621661, 9514741 and 2 more]; PRODH [PMID 8621661, 9700195, 10192398]; PYCR1 [PMID 8621661, 9700195, 10192398]; SLC25A11 [PMID 454616, 2088925, 14598172, 15663181]; SLC25A12 [PMID 454616, 2088925, 14598172, 15663181]; SLC25A13 [PMID 454616, 2088925, 14598172, 15663181]; SLC25A18 [PMID 454616, 2088925, 14598172, 15663181]; SLC25A21 [PMID 454616, 2088925, 11083877, 15663181]; SLC25A22 [PMID 454616, 2088925, 14598172, 15663181]; TAT [PMID 454616, 1973834, 2088925, 15663181].
ALDH4A1 catalyses a step that precedes the step catalysed by ABAT [PMID 454616, 2088925, 3944130, 7721088, 8621661, 9700195 and 4 more]; ABCD1 [PMID 454616, 2088925, 14598172, 15663181]; ACO1 [PMID 454616, 2088925, 8087205, 8621661, 9700195, 15663181]; ACO2 [PMID 454616, 2088925, 8087205, 8621661, 9700195, 15663181]; ACSS1 [PMID 454616, 1286669, 2088925, 2211729, 8621661, 9700195 and 1 more]; ACSS2 [PMID 454616, 1286669, 2088925, 2211729, 8621661, 9700195 and 1 more]; AGXT2 [PMID 454616, 2088925, 9038835, 9783918, 15240345, 15663181]; ALDH18A1 [PMID 454616, 2088925, 8621661, 9700195, 10037775, 15663181]; BCAT2 [PMID 454616, 2088925, 6933702, 8621661, 9165094, 9700195 and 1 more]; CTPS1 [PMID 454616, 1296212, 2088925, 3003500, 4762917, 4797019 and 4 more]; CTPS2 [PMID 454616, 1296212, 2088925, 3003500, 4762917, 4797019 and 4 more]; DLD [PMID 454616, 1542694, 2088925, 12372595, 15663181, 16436377]; DLST [PMID 454616, 1542694, 2088925, 15663181]; ETNPPL [PMID 454616, 2088925, 9038835, 9783918, 15240345, 15663181]; FASN [PMID 454616, 2088925, 4424886, 4441366, 5099217, 8329439 and 5 more]; FPGS [PMID 454616, 1409616, 2088925, 3944130, 8621661, 8662720 and 4 more]; GGT1 [PMID 1286669, 2211729, 15849464]; GGT5 [PMID 1286669, 2211729, 15849464]; GLUD2 [PMID 454616, 2088925, 3368458, 8621661, 9700195, 12324473 and 1 more]; GOT2 [PMID 454616, 500817, 754189, 1973834, 2088925, 3346220 and 15 more]; IDH1 [PMID 454616, 2088925, 9866202, 15663181, 16489927]; IDH2 [PMID 454616, 2088925, 8187868, 9866202, 12234803, 15663181 and 1 more]; LDHA [PMID 454616, 2088925, 2296157, 6487654, 9927705, 15663181 and 1 more]; NAGS [PMID 454616, 2088925, 3944130, 7126172, 8621661, 9700195 and 5 more]; OAT [PMID 454616, 1737786, 2088925, 3944130, 6819292, 8621661 and 3 more].
ALDH4A1 catalyses a step that precedes the step catalysed by OGDH [PMID 454616, 1542694, 2088925, 15663181]; PC [PMID 454616, 2088925, 6548474, 15663181]; PDHA1 [PMID 454616, 2088925, 12372595, 15663181, 16436377]; PDHA2 [PMID 454616, 2088925, 12372595, 15663181, 16436377]; PDHB [PMID 454616, 2088925, 12372595, 15663181, 16436377]; PDHX [PMID 454616, 1542694, 2088925, 12372595, 15663181, 16436377]; SLC25A11 [PMID 454616, 2088925, 14598172, 15663181]; SLC25A12 [PMID 454616, 2088925, 8621661, 9700195, 14598172, 15663181]; SLC25A13 [PMID 454616, 2088925, 8621661, 9700195, 14598172, 15663181]; SLC25A18 [PMID 454616, 2088925, 8621661, 9700195, 14598172, 15663181]; SLC25A21 [PMID 454616, 2088925, 11083877, 15663181]; SLC25A22 [PMID 454616, 2088925, 8621661, 9700195, 14598172, 15663181]; TAT [PMID 454616, 1973834, 2088925, 8621661, 9700195, 15663181].
ALDH4A1 controls consumption of (3R,5S)-1-pyrroline-3-hydroxy-5-carboxylic acid [PMID 500817, 12660328, 15849464]; (5-hydroxyindol-3-yl)acetaldehyde [PMID 11306106]; (R)-lactaldehyde [PMID 2296157, 6487654, 15987839]; (S)-3-hydroxyhexanoyl-CoA [PMID 1550553, 1651711, 7150615, 8188243, 8687463, 9553139 and 2 more]; (S)-lactaldehyde [PMID 2296157, 6487654, 15987839]; 1-pyrroline-5-carboxylate [PMID 8621661, 9700195]; 2-oxoglutarate(2-) [PMID 454616, 2088925, 15663181]; 3-aminopropanal; 4-acetamidobutanal; D-glucurono-6,3-lactone [PMID 3779687]; L-4-hydroxyglutamic semialdehyde [PMID 15849464]; L-alanine [PMID 454616, 2088925, 15663181]; L-glutamate(1-) [PMID 454616, 2088925, 15663181]; erythro-4-hydroxy-L-glutamate(1-) [PMID 15849464]; glycolaldehyde [PMID 9038835, 11434452]; imidazole-4-acetaldehyde [PMID 2071588]; indol-3-ylacetaldehyde [PMID 6377948, 18983992, 18983993]; perillyl aldehyde; pyruvate [PMID 454616, 2088925, 15663181].
ALDH4A1 controls production of (5-hydroxyindol-3-yl)acetic acid [PMID 11306106]; (R)-lactate [PMID 2296157, 6487654, 15987839]; (S)-lactate [PMID 2296157, 6487654, 15987839]; 2-oxoglutarate(2-) [PMID 454616, 2088925, 15663181]; 3-oxohexanoyl-CoA [PMID 1550553, 1651711, 7150615, 8188243, 8687463, 9553139 and 2 more]; 4-acetamidobutanoate; D-glucarate(2-) [PMID 3779687]; L-4-hydroxyglutamic semialdehyde [PMID 15849464]; L-alanine [PMID 454616, 2088925, 15663181]; L-glutamate(1-) [PMID 454616, 2088925, 3944130, 8621661, 9700195, 15663181 and 1 more]; beta-alanine; erythro-4-hydroxy-L-glutamate(1-) [PMID 500817, 12660328, 15849464]; glycolate [PMID 9038835, 11434452]; imidazol-4-ylacetate [PMID 2071588]; indole-3-acetate [PMID 6377948, 18983992, 18983993]; perillic acid; pyruvate [PMID 454616, 2088925, 15663181].